Pathway figure: Rad51 filament formation and regulation
Paper: Homologous recombination and its regulation. Lumir Krejci, et al. Nucleic Acids Res. 2012 Jul;40(13):5795-5818. PMC3401455, Figure 2
Possible Homo sapiens genes, matched automatically to the figure's text: RAD52, SRS2, RAD51, PCNA

Caption: Rad51 filament formation and regulation. RPA can be replaced by Rad51 from ssDNA with the help of recombination mediators, including Rad52 and Rad55/57. These proteins can promote both the formation and stability of Rad51 presynaptic filaments and they themselves also bind DNA during this process (not drawn here for simplicity). Rad51 presynaptic filaments perform homology search with help from Rad54 and Rhd54. Mph1 can promote the SDSA pathway by unwinding D-loop intermediates. Srs2 is capable of dismantling Rad51 filaments in an ATP-dependent manner, leading to the displacement of Rad51 by RPA. This prevents untimely or unwanted recombination. However, Rad52 and Rad55/57 can antagonize Srs2 activity. The Shu complex promotes Rad51 function during replication-associated repair but may also function by antagonizing Srs2. RPA–ssDNA complex can also lead to Rad51-independent repair wherein Rad52 and Rad59 replace RPA from DNA and anneal complementary strands. The balancing act of proteins with antagonistic roles as depicted here determines the fate of Rad51 nucleofilaments and the recombination outcome. Most proteins regulating Rad51 are modified by phosphorylation (P) and/or SUMOylation (S). The modifications are depicted on one form of the protein for simplicity; future work is needed to determine when the modification takes place. These modifications can dynamically change in response to DNA damaging agents and regulate the functions of the target proteins.
